L-methionine biosynthesis via salvage pathway in Hydrogenovibrio crunogenus (strain DSM 25203 / XCL-2) (Thiomicrospira crunogena)

Class: Amino-acid biosynthesis

Sub-pathway: S-methyl-5-thio-alpha-D-ribose 1-phosphate from S-methyl-5'-thioadenosine (hydrolase route)
Step 1 of 2: 5'-methylthioadenosine/S-adenosylhomocysteine nucleosidase, gene mtnN (Tcr_2130), UniProt Q31DQ5, EC 3.2.2.9
  S-adenosyl-L-homocysteine + H2O = S-(5-deoxy-D-ribos-5-yl)-L-homocysteine + adenine [RHEA:17805]
  S-methyl-5'-thioadenosine + H2O = 5-(methylsulfanyl)-D-ribose + adenine [RHEA:13617]
  5'-deoxyadenosine + H2O => 5-deoxy-D-ribose + adenine [RHEA:29859]
  Evidence for the pathway: by sequence model
